Pathway figure: Signaling networks induced in the spleen at 1 day post infection in wild-type mice (A) and STAT1 KO mice (B)
Paper: Expression of interferon-induced antiviral genes is delayed in a STAT1 knockout mouse model of Crimean-Congo hemorrhagic fever. Gavin C Bowick, et al. Virol J. 2012;9:122-122. PMC3489622, Figure 2
Possible Homo sapiens genes, matched automatically to the figure's text: PTTG1, VEGFA, BAG3, GBP2, PRKCZ, IRF3, PRLR, IRF1, IRF9, MX1, IRF7, STAT2, ADAR, PSME2, GBP1, IFITM2, IFNAR2, OAS2, ARNT2

Caption: Signaling networks induced in the spleen at 1 day post infection in wild-type mice (A) and STAT1 KO mice (B). Gene lists of significantly (fold change <2, p < 0.05) differentially expressed transcripts were used to construct functional signaling networks on the basis of know interactions using the Ingenuity Pathway Analysis software. Only direct interactions were used to construct networks and only pathways with scores >5 (p < 10-5) were included in the merged networks.
